# NPIP
Organism: Homo sapiens
Source: UniProt family, family

Members (20):
NPIPA1, NPIPA2, NPIPA3, NPIPA5, NPIPA6, NPIPA7, NPIPA8, NPIPA9, NPIPB11, NPIPB12, NPIPB13, NPIPB15, NPIPB2, NPIPB3, NPIPB4, NPIPB5, NPIPB6, NPIPB7, NPIPB8, NPIPB9